Estrogen receptor agonism leading to reproductive dysfunction
Adverse outcome pathway 29, AOP-Wiki

Abstract:
This AOP describes the linkages between agonism of the estrogen receptor (ER) and population relevant impacts on reproductive function in a range of oviparous vertebrates including amphibia, birds and fish. The information in this AOP for ER agonism does not apply to mammalian species and also not to invertebrates.
Amphibians are sensitive to ER agonists during the transformation from larval tadpole to juvenile frog as these include critical periods of metamorphic development and sex differentiation that may be particularly sensitive to endocrine disruption. Larvae exposed to ER agonists during mid-metamorphosis show developmental effects, a subsequent strong female-biased sex ratio which suggests that transient early life-stage exposure to ER agonists can produce effects on the reproductive organs that persist into the beginning of adult life-stages. Birds are also known to be vulnerable to ER agonists causing disruption of estrogen-regulated functions such as sexual differentiation and sexual behaviour. Model species such as the Japanese quail have been widely used as a model for studying various long-term effects after embryonic exposure to ER agonists. In terms of teleost fish, exposure to ER agonists leads to a suite of adverse outcomes depending upon whether exposures occur during or beyond the larval, juvenile and adult life-stages. For example, aquatic exposure to potent ER agonists during the larval and juvenile life-stages may leads to gonadal and renal pathology and skewed-sex ratios in adult fish (potentially 100% females). Larval, juvenile and adult male fish exposed to the same ER agonists display abnormal plasma or whole body levels of vitellogenin (VTG). Cumulative fecundity in adult populations is also adversely affected by ER agonists and this is an important endpoint in the OECD Test Guideline 229 Fish Short Term Reproduction Assay. In summary, this AOP has utility in supporting the application of test methods for detecting ER agonists, or in silico predictions of the ability of chemicals to act as ER agonists and cause impaired sexual development and reproductive dysfunction.

Events in order:
1. Molecular initiating event: Agonism, Estrogen receptor [molecular level]
2. Key event: Reduction, Cumulative fecundity and spawning [individual level]
3. Key event: Increase, Vitellogenin synthesis in liver [tissue level]
4. Key event: Increase, Plasma vitellogenin concentrations [organ level]
5. Key event: Increase, Renal pathology due to VTG deposition [organ level]
6. Adverse outcome: Decrease, Population growth rate [population level]
7. Adverse outcome: Altered, Reproductive behaviour [individual level]
8. Adverse outcome: Impaired development of, Reproductive organs [individual level]
9. Adverse outcome: Altered, Larval development [individual level]

Causal links:
- Agonism, Estrogen receptor leads to Impaired development of, Reproductive organs (adjacent, evidence high)
- Agonism, Estrogen receptor leads to Increase, Vitellogenin synthesis in liver (adjacent, evidence high)
- Agonism, Estrogen receptor leads to Altered, Reproductive behaviour (adjacent, evidence high)
- Increase, Vitellogenin synthesis in liver leads to Increase, Plasma vitellogenin concentrations (adjacent, evidence high)
- Increase, Plasma vitellogenin concentrations leads to Increase, Renal pathology due to VTG deposition (adjacent, evidence high)
- Increase, Renal pathology due to VTG deposition leads to Altered, Larval development (adjacent, evidence high)

Taxa (evidence): fathead minnow (high), Japanese quail (high), northern leopard frog (high), medaka (high), zebrafish (high)
Life stages: Juvenile (high), Embryo (high)
Sex: Male (high)

Regulatory relevance (Decrease, Population growth rate):
Maintenance of sustainable fish and wildlife populations (i.e., adequate to ensure long-term delivery of valued ecosystem services) is a widely accepted regulatory goal upon which risk assessments and risk management decisions are based.

Overall assessment:
In terms of the criteria associated with Key Events in this AOP, the following observations have been made as shown in parentheses []:
1. concordance of dose-response relationships?; [There is strong dose-response relationship concordance over a wide range of experimental studies using ER agonists in well-defined animals models, including amphibians, birds and fish];
2. temporal concordance among the key events and adverse effect?; [There is strong temporal concordance from partial and full life-cycle studies using ER agonists in well-defined animals models];
3. strength, consistency, and specificity of association of adverse effect and initiating event?; [In fish, there is a strong and consistent association between ER agonist exposure, disruption of sexual development and reproductive dysfunction. The same is true for amphibians and birds although the published studies are less numerous.];
4. biological plausibility, coherence, and consistency of the experimental evidence?; [For the oviparous species frequently studied to date, there is a high level of biological plausibility, coherence, and consistency across the published experimental evidence];
5. alternative mechanisms that logically present themselves and the extent to which they may distract from the postulated AOP?; [Other mechanisms of relevance to estrogen-mediated sexual development include the disruption of the steroidogenic pathways (eg see the AOP for aromatase inhibition in fish) and this alterative AOP should be considered alongside ER agonism in the context of elevated plasma VTG levels, disrupted sexual development of reproductive dysfunction. The possibility of other AOPs arisign should be kept in mind through critical analysis of the updated pree-reviewed literature];
6. uncertainties, inconsistencies and data gaps?; [An important aspect of uncertainty is quantifying the degree to which disrupted sexual development leads to a population-relevant impact via reproductive dysfunction. Experimental and validated population modelling is a key need to address this data gap and uncertainty. In the author's view, there are no major scientific inconsistencies with regard to the ER agonism AOP and associated Key Events].

Domain of applicability:
Life Stage Applicability, Taxonomic Applicability, Sex Applicability
In terms of the taxonomic domains of applicability, exposure to ER agonists is capable of disrupting sexual development and causing reproductive dysfunction in oviparous species suchas amphibians, birds and fish (see examples of peer-revised literature cited below).

References:
Dang, Z., Traas, T., Vermeire, T. (2011) Evaluation of the fish short term reproduction assay for detecting endocrine disrupters. Chemosphere 85: 1592-1603
Halldin, K., Axelsson, J., Brunström, B., (2005) Effects of endocrine modulators on sexual differentiation and reproductive function in male Japanese quail. Brain Research Bulletin 65: 211-218
Hogan, N.S., Duarte, P., Wade, M.G., Lean, D.R.S., Trudeau, V.L. (2008) Estrogenic exposure affects metamorphosis and alters sex ratios in the northern leopard frog (Rana pipiens): Identifying critically vulnerable periods of development. General and Comparative Endocrinology 156: 515-523
Hutchinson T.H. (2002) Impacts of endocrine disrupters on fish development: opportunities for adapting OECD Test Guideline 210. Environmental Sciences 9: 439-450
Länge R., Hutchinson T.H., Croudace C.P., Siegmund F., Schweinfurth H., Hampe P., Panter G.H., Sumpter J.P. (2001) Effects of the synthetic oestrogen 17-ethinylestradiol over the life-cycle of the fathead minnow. Environmental Toxicology and Chemistry 20: 1216–1227
Leino, R.L., Jensen,K.M., Ankley, G.T. (2005) Gonadal histology and characteristic histopathology associated with endocrine disruption in the adult fathead minnow (Pimephales promelas). Environmental Toxicology and Pharmacology 19: 85-98
Ottinger, M.N., Carro, T., Bohannon, M., Baltos,L., Marcell, A.M., McKernan, M., Dean, K.M., Lavoie, E., Abdelnabi, M. (2013) Assessing effects of environmental chemicals on neuroendocrine systems: Potential mechanisms and functional outcomes. General and Comparative Endocrinology 190: 194-202